MRPS9-AS1 (Homo sapiens): relations recorded in Comparative Toxicogenomics Database

MRPS9-AS1 is affected by sodium arsenite [PMID 34032870].